Dimethylallyl diphosphate biosynthesis in Francisella tularensis subsp. holarctica (strain OSU18)

Class: Isoprenoid biosynthesis

Sub-pathway: dimethylallyl diphosphate from (2E)-4-hydroxy-3-methylbutenyl diphosphate
Step 1 of 1: 4-hydroxy-3-methylbut-2-enyl diphosphate reductase, gene ispH (FTH_0325), UniProt Q0BNK1, EC 1.17.7.4
  isopentenyl diphosphate + 2 oxidized [2Fe-2S]-[ferredoxin] + H2O = (2E)-4-hydroxy-3-methylbut-2-enyl diphosphate + 2 reduced [2Fe-2S]-[ferredoxin] + 2 H(+) [RHEA:24488]
  dimethylallyl diphosphate + 2 oxidized [2Fe-2S]-[ferredoxin] + H2O = (2E)-4-hydroxy-3-methylbut-2-enyl diphosphate + 2 reduced [2Fe-2S]-[ferredoxin] + 2 H(+) [RHEA:24825]
  Cofactors: [4Fe-4S] cluster
  Evidence for the pathway: by sequence model
